MNXR158413: Methylsterol Monooxygenase

Reaction: 4'-Hydroxymethyl-5'-Cholesta-8,24-Dien-3'-Ol + NADP(+) + H2O = 4alpha-methylzymosterol + O2 + NADPH
Not balanced or not checked.
Compounds:
- 4'-Hydroxymethyl-5'-Cholesta-8,24-Dien-3'-Ol (MNXM1092235; biggM:M00963)
- NADP(+) (MNXM5; chebi:58349), C21H25N7O17P3, charge -3, SMILES NC(=O)C1=CC=C[N+]([C@@H]2O[C@H](COP(=O)([O-])OP(=O)([O-])OC[C@H]3O[C@@H](N4C=NC5=C4N=CN=C5N)[C@H](OP(=O)([O-])[O-])[C@@H]3O)[C@@H](O)[C@H]2O)=C1
- H2O (WATER; mnx:WATER), H2O, charge 0, SMILES [H]O[H]
- 4alpha-methylzymosterol (MNXM1104216; chebi:1949), C28H46O, charge 0, SMILES CC(C)=CCC[C@@H](C)[C@H]1CC[C@H]2C3=C(CC[C@]12C)[C@@]1(C)CC[C@H](O)[C@@H](C)[C@@H]1CC3
- O2 (MNXM735438; chebi:15379), O2, charge 0, SMILES O=O
- NADPH (MNXM738702; chebi:57783), C21H26N7O17P3, charge -4, SMILES NC(=O)C1=CN([C@@H]2O[C@H](COP(=O)([O-])OP(=O)([O-])OC[C@H]3O[C@@H](N4C=NC5=C4N=CN=C5N)[C@H](OP(=O)([O-])[O-])[C@@H]3O)[C@@H](O)[C@H]2O)C=CC1

The same reaction in each source database:
- BiGG HMR_1502 (Methylsterol Monooxygenase): H2O H2O + Nicotinamide adenine dinucleotide phosphate + 4'-Hydroxymethyl-5'-Cholesta-8,24-Dien-3'-Ol = H+ + Nicotinamide adenine dinucleotide phosphate - reduced + O2 O2 + 4Alpha-Methylzymosterol
